MNXR194948: tropinone reductase I

Reaction: Quinuclidinone + H(+) + NADPH = Quinuclidin-2-ol + NADP(+)
Mass and charge balanced.
Compounds:
- Quinuclidinone (MNXM1133036; sabiorkM:31637), C7H11NO, charge 0, SMILES O=C1CC2CCN1CC2
- H(+) (MNXM1; mnx:PROTON), H, charge 1, SMILES [H+]
- NADPH (MNXM738702; chebi:57783), C21H26N7O17P3, charge -4, SMILES NC(=O)C1=CN([C@@H]2O[C@H](COP(=O)([O-])OP(=O)([O-])OC[C@H]3O[C@@H](N4C=NC5=C4N=CN=C5N)[C@H](OP(=O)([O-])[O-])[C@@H]3O)[C@@H](O)[C@H]2O)C=CC1
- Quinuclidin-2-ol (MNXM1133037; sabiorkM:31638), C7H13NO, charge 0, SMILES OC1CC2CCN1CC2
- NADP(+) (MNXM5; chebi:58349), C21H25N7O17P3, charge -3, SMILES NC(=O)C1=CC=C[N+]([C@@H]2O[C@H](COP(=O)([O-])OP(=O)([O-])OC[C@H]3O[C@@H](N4C=NC5=C4N=CN=C5N)[C@H](OP(=O)([O-])[O-])[C@@H]3O)[C@@H](O)[C@H]2O)=C1
EC numbers: 1.1.1; 1.1.1.206 (tropinone reductase I)

The same reaction in each source database:
- SABIO-RK 15514: H+ + NADPH + Quinuclidinone = NADP+ + Quinuclidin-2-ol
